# SCEL protein (gene SCEL, UniProt A6QLJ6, BMDBP02509)

Organism: Bos taurus
Type: enzyme
General function: Involved in zinc ion binding

## Associated metabolites
Zinc